ACE2 inhibition leads to pulmonary fibrosis
Organism: Homo sapiens. WikiPathways WP5035.
Classified as: pulmonary fibrosis; angiotensin II signaling pathway via AT1 receptor; kallikrein-kinin cascade pathway; fibroblast; COVID-19

This AOP outlines how ACE-2 plays a detrimental role in causing fibrotic damage to the lung by influencing various factors such as fibrogenic components, proinflammatory cytokines, and a lack of oxygen. When the activity of ACE2 is suppressed, the conversion of Ang II into Ang-(1-7) is not properly facilitated. Consequently, the levels of proinflammatory Ang II rise, while the levels of anti-inflammatory Ang-(1-7) decrease. Notably, ACE2 inhibition has been observed to raise the levels of Ang II peptides, which are a ligand for the type 1 angiotensin receptor (AT1R). This phenomenon is considered a significant risk factor for lung fibrosis, vasoconstriction, endothelial dysfunction, and cell death.

How the pathway is wired (the order is not curated; it follows the arrows of the diagram):
1. KE1740: ACE2 inhibition is linked to [ACE2 inhibition]
2. KE1740: ACE2 inhibition -> KE1752: Increased Angiotensin II
3. KE1740: ACE2 inhibition -> Bradykinin system, hyperactivated
4. KE1752: Increased Angiotensin II is linked to [Metabolism of Angiotensinogen to Angiotensins]
5. KE1752: Increased Angiotensin II -> KE1743: Increased plasma Angiotensin II
6. KE1743: Increased plasma Angiotensin II is linked to [Renin Angiotensin Aldosterone System]
7. KE1743: Increased plasma Angiotensin II -> Binding of agonist, Angiotensin II receptor type 1 receptor (AT1R)
8. Binding of agonist, Angiotensin II receptor type 1 receptor (AT1R) -> Increased, Reactive oxygen species
9. Binding of agonist, Angiotensin II receptor type 1 receptor (AT1R) is linked to [Angiotensin II receptor type 1 pathway]
10. Binding of agonist, Angiotensin II receptor type 1 receptor (AT1R) -> KE68: Collagen Accumulation
11. Increased, Reactive oxygen species -> Increase activation, Nuclear factor kappa B (NF-kB)
12. Increase activation, Nuclear factor kappa B (NF-kB) -> Increased, secretion of proinflammatory and profibrotic mediators
13. Increased, secretion of proinflammatory and profibrotic mediators is linked to [Overview of proinflammatory and profibrotic mediators]
14. Increased, secretion of proinflammatory and profibrotic mediators -> KE68: Collagen Accumulation
15. KE68: Collagen Accumulation is linked to [Collagen biosynthesis and modifying enzymes]
16. KE68: Collagen Accumulation -> KE1276: Lung Fibrosis
17. Bradykinin system, hyperactivated is linked to [Kinin-Kallikrein Pathway]
18. Bradykinin system, hyperactivated -> Bradykinin receptor B1 activation
19. Bradykinin receptor B1 activation -> Increased, Prostaglandin E2 secretion
20. Bradykinin receptor B1 activation -> Increased, secretion of proinflammatory and profibrotic mediators
21. Increased, Prostaglandin E2 secretion -> Increased, secretion of proinflammatory and profibrotic mediators
22. [Bradykinin signaling network] is linked to Bradykinin receptor B1 activation
23. [Oxidative stress] is linked to Increased, Reactive oxygen species
24. [Prostaglandin signaling] is linked to Increased, Prostaglandin E2 secretion
25. [NF-KB pathway] is linked to Increase activation, Nuclear factor kappa B (NF-kB)

Linked pathways: Prostaglandin signaling; Bradykinin signaling network; Metabolism of Angiotensinogen to Angiotensins; Renin Angiotensin Aldosterone System; Oxidative stress; NF-KB pathway; Collagen biosynthesis and modifying enzymes; Angiotensin II receptor type 1 pathway; ACE2 inhibition; Kinin-Kallikrein Pathway; Overview of proinflammatory and profibrotic mediators
References:
- Clerbaux LA et al. (2022) COVID-19 through Adverse Outcome Pathways: Building networks to better understand the disease - 3rd CIAO AOP Design Workshop. ALTEX. PMID 35032963
- Nymark P et al. (2021) Systematic Organization of COVID-19 Data Supported by the Adverse Outcome Pathway Framework. Front Public Health. PMID 34095051
- Wittwehr C et al. (2021) Understanding COVID-19 through adverse outcome pathways - 2nd CIAO AOP Design Workshop. ALTEX. PMID 33677612